Automatic matches of the figure's words to Homo sapiens gene names (unchecked): TRADD, TNF, FADD, FAS, BECN1, BAX, ATG5, ATG7, MTOR
Automatic matches of the figure's words to Mus musculus gene names (unchecked): Tradd, Tnf, Fadd, Fasl, Fas, Becn1, Bax, Atg5, Atg7, Mtor

Caption: Mechanism of fumonisin toxicity. Fumonisins induce oxidative stress and mediate apoptosis, autophagy, reproductive toxicity, and promote carcinogenesis. A: The apoptosis pathway. FB1 activates PKC, which activates the JNK signaling pathway through MAPK. Meanwhile, FB1 induces oxidative stress, resulting in the release of Ca2+ from the endoplasmic reticulum; increased Ca2+ release leads to phosphorylation of JNK, which further activates the P53 apoptosis signaling pathway. P53 up-regulates the expressions of pro-apoptotic factors PUMA and Caspase3 and activates BAX, which induces increased CytoC expression. It promotes the expression of Caspase9 and Caspase3 and induces apoptosis. FB1 also leads to Fas receptor dysfunction, which activates Caspase8, and Caspase8 induces increased expression of Caspase3, leading to apoptosis; FB1 induces apoptosis by activating the TNF-α signaling pathway and upregulating NF-κB, an important target of the TNF-α signaling pathway. B: The autophagy pathway. FB1 mediates the JNK pathway through oxidative stress, promotes the interaction between BAL-2 and BECN-1, and induces increased LC3-II/I expression. Meanwhile, FB1 mediates PERK through the endoplasmic reticulum, induces ATG5/7 expression, increases LC3-II/I expression, and induces apoptosis. FB1 also up-regulates the AMP-dependent AMPK expression through endoplasmic reticulum stress and increased AMPK expression down-regulates the mTOR induced autophagy. C: Reproductive toxicity and carcinogenesis. Oxidative stress induces DNA damage which in turn induces reproductive toxicity and carcinogenesis.
Paper: Toxic Mechanism and Biological Detoxification of Fumonisins. Linkai Qu, et al. Toxins (Basel). 2022 Mar;14(3):182. PMC8954241, F4
Pathway figure: Toxic Mechanism and Biological Detoxification of Fumonisins
